BNIP3L (BCL2 interacting protein 3 like)
Homo sapiens, OmniPath curated transcription factor targets

Targets, with the resources that list them (3):
- CITED2 (Cbp/p300 interacting transactivator with ED-rich tail 2): KEGG
- SETD2 (SET domain containing 2, histone lysine methyltransferase): KEGG
- SP1 (Sp1 transcription factor): KEGG
